dibromosulphthalein
Mus musculus, Comparative Toxicogenomics Database, MeSH C012479

Interactions in context:
- SLCO1A1 protein affects the transport of dibromosulphthalein (PMID 21561886)
- SLCO1A4 protein affects the transport of dibromosulphthalein (PMID 21561886)
